# Transmembrane protein 14 family
Organism: Homo sapiens
Source: HGNC, mainclass

Members (5):
- TMEM14A, TMEM14B, TMEM14C, TMEM14DP, TMEM14EP